Pin-1 activation
Key event 1794, AOP-Wiki

Level of organisation: Cellular
Upstream events: Activation, JNK
Downstream events: Latent Transforming growth Factor beta expression

Part of:
- Toll-like receptor 4 activation and peroxisome proliferator-activated receptor gamma inactivation leading to pulmonary fibrosis (AOP 347, as key event)